Reaction: 3,5-Difluoro-L-phenylalanine <-> NH3 + 3,5-Difluoro-trans-cinnamate (SABIO-RK)

Petroselinum crispum: phenylalanine ammonia-lyase (EC 4.3.1.24).
  3,5-Difluoro-L-phenylalanine => 3,5-Difluoro-trans-cinnamate + NH3; recombinant; pH 8.8, 30 °C; concentration(3,5-Difluoro-L-phenylalanine) 5e-05 to 0.01 M, Km(3,5-Difluoro-L-phenylalanine) 0.000159 M